Putative ribosome biogenesis GTPase RsgA (rsgA, b4161, UniProt P39286)

Organism: Escherichia coli K-12 MG1655
EC: 3.6.1.-
Location: Cytoplasmic
General function: Involved in GTPase activity
Specific function: May play a role in 30S ribosomal subunit biogenesis. Unusual circulary permuted GTPase that catalyzes rapid hydrolysis of GTP with a slow catalytic turnover. Dispensible for viability, but important for overall fitness. The intrinsic GTPase activity is stimulated by the presence of 30S (160-fold increase in kcat) or 70S (96 fold increase in kcat) ribosomes (PubMed:14973029). The GTPase is inhibited by aminoglycoside antibiotics such as neomycin and paromycin (PubMed:15466596) streptomycin and spectinomycin (PubMed:15828870). This inhibition is not due to competition for binding sites on the 30S or 70S ribosome (PubMed:15828870)

Reactions:
ADP + Phosphate + 4 Hydrogen ion + Heme + Nickel(2+) + Iron chelate + Taurine + Molybdate + Magnesium + Fe3+ + Potassium + Polyamine + vitamin B12 + Sulfate + glycerol-3-phosphate + Phosphonate + D-Maltose <=> Adenosine triphosphate + 3 Hydrogen ion + Water (R00086; PMID 21988831)

Metabolites:
Adenosine triphosphate; ADP; CDP; Cytidine triphosphate; Guanosine diphosphate; Guanosine triphosphate; Hydrogen ion; IDP; Inosine triphosphate; Phosphate; Water

Gene Ontology:
Function: binding; catalytic activity; GTP binding; GTPase activity; guanyl nucleotide binding; guanyl ribonucleotide binding; hydrolase activity; hydrolase activity, acting on acid anhydrides; hydrolase activity, acting on acid anhydrides, in phosphorus-containing anhydrides; nucleoside-triphosphatase activity; nucleotide binding; purine nucleotide binding; pyrophosphatase activity

References:
PMID 9743119, PMID 9278503, PMID 7610040, PMID 18223068, PMID 15828870, PMID 14973029, PMID 12220175, PMID 16738553, PMID 15466596